Pathway figure: Directional Sensing During Chemotaxis
Paper: Directional Sensing During Chemotaxis. Christopher Janetopoulos, et al. FEBS Lett. ;582(14):2075-2085. PMC2519798, F5

Caption: We propose that Ras/PI3K/PTEN/F-actin components form a feedback loop that is activated autonomously and without extracellular stimuli. The feedback loop we describe requires cytoskeletal regulators that simultaneously recruit PI3K and de-localize PTEN from the protrusion site. We assume that the regulators for Ras/PI3K/PTEN and F-actin polymerization/disassembly can influence the initiation and decay of the circuit. As the process is stochastic, we hypothesize that an increase in the level of any of the responses over a threshold level may be sufficient to trigger the feedback loops and pseudopod formation, while components such as GAPs and phosphatases regulate the threshold and level/time of activation.The model illustrates the proposed intracellular signaling pathways leading to a positive feedback amplification of the pathways controlling pseudopod extension. PI3K, which is translocated to the membrane and activated by Ras-GTP together with PTEN released from the membrane and possibly other regulators, induces PI(3,4,5)P3synthesis, which elicits F-actin polymerization. PLC activation leads to a loss of PI(4,5)P2, and thus may limit the number of binding sites for PTEN, which contains a putative PI(4,5)P2-binding motif. PI3K and RacGEF1 are recruited to the F-actin polymerization site, by a mechanism that is dependent on F-actin and possibly other cellular factors, and induce further PI(3,4,5)P3synthesis and Rac activation, respectively. F-actin polymerization and PI(3,4,5)P3signaling provoke additional Ras activation, possibly through the recruitment of RasGEFs. Each of these enzymatic processes is modulated by negative regulators of the cytoskeleton and signaling modules, such as RasGAPs, RacGAPs, PTEN, and PLC. Those negative regulators, or inhibitory events, determine the turnover and threshold for autonomous activation of the Ras/PI3K/F-actin feedback loop. Chemoattractants induce Ras/PI3K activation and reciprocal PI3K and PTEN localization through heterotrimeric G-proteins (right), as well as the activation of PLC. We expect that there are additional upstream regulators and factors that mediate PI3K's cortical localization, which is dependent on F-actin-polymerization (sensitive to Lattrunculin A/B). Activation of Ras/PI3K and inhibition of PTEN are integrated into a similar positive feedback loop that amplifies the initial response and is required for pseudopod formation and the formation of a robust, stable leading edge []. Chemotaxing wild-type cells and mutant strains such as pi3k1/2 null cells have a higher threshold for the autonomous Ras/PI3K/F-actin activation than unstimulated (“naïve”) vegetative cells. In chemotaxing cells, the threshold is higher at the back than at the front because PTEN, and possibly other negative regulators, localize at the back, as is graphically illustrated. PTEN activity and synthesis of PI(4,5)P2 likely forms a positive feedback loop with its own recruitment to the plasma membrane. Ligand-induced Ras/PI3K activation at the front, but not at the back, reaches a threshold level, which activates downstream responses. In polarized, chemotaxing cells, the threshold for pathway activation is significantly higher at the back than at the front. This differential threshold depends on both the stabilization of signaling complexes at the existing leading edge by the F-actin cytoskeleton and the localization of negative regulators at the cell's posterior.
